MNXR165358: reaction in the MetaNetX namespace

Reaction: a [histone H3]-N6-methyl-L-lysine-4 + formaldehyde + a reduced two electron carrier = a [histone H3]-N6,N6-dimethyl-L-lysine-4 + Acceptor + H2O
Not balanced or not checked.

The same reaction in each source database:
- MetaCyc RXN66-607: a [histone H3]-N6,N6-dimethyl-L-lysine-4 + H2O + an oxidized electron carrier => a [histone H3]-N6-methyl-L-lysine-4 + formaldehyde + a reduced two electron carrier
